N(6)-methyl-L-lysyl(20)-[histone H4] (cpd42909) in ModelSEED biochemistry

Formed in:
- S-Adenosyl-L-methionine + L-lysyl(20)-[histone H4] <=> S-Adenosyl-homocysteine + H+ + N(6)-methyl-L-lysyl(20)-[histone H4] (rxn54855)
Consumed in:
- S-Adenosyl-L-methionine + N(6)-methyl-L-lysyl(20)-[histone H4] <=> S-Adenosyl-homocysteine + H+ + N(6),N(6)-dimethyl-L-lysyl(20)-[histone H4] (rxn54856)
- O2 + 2-Oxoglutarate + N(6)-methyl-L-lysyl(20)-[histone H4] <=> CO2 + Succinate + Formaldehyde + L-lysyl(20)-[histone H4] (rxn56400)